8 reactions in ModelSEED biochemistry, ordered through shared intermediates.

1. Succinyl-CoA + L-Homoserine => CoA + O-Succinyl-L-homoserine
  Succinyl-CoA:L-homoserine O-succinyltransferase, rxn01304; EC 2.3.1.46
2. L-Cysteine + O-Succinyl-L-homoserine => Succinate + H+ + L-Cystathionine
  O-Succinyl-L-homoserine succinate-lyase (adding cysteine), rxn15395; EC 2.5.1.48, 4.2.99.9
3. L-Cystathionine <=> Homocysteine + Dehydroalanine
  unnamed reaction, rxn42332
4. Homocysteine + 5-Methyltetrahydrofolate => L-Methionine + Tetrahydrofolate
  5-Methyltetrahydrofolate:L-homocysteine S-methyltransferase, rxn00693; EC 2.1.1.13
5. NH3 + Pyruvate => H2O + 2-iminopropanoate
  unnamed reaction, rxn44493
6. Dehydroalanine <=> 2-iminopropanoate
  unnamed reaction, rxn41492; dG'0 0.0 +/- 0.0 kcal/mol (eQuilibrator)
7. Homocysteine + 5-Methyltetrahydropteroyltri-L-glutamate => L-Methionine + tetrahydropteroyl tri-L-glutamate
  tetrahydropteroyltriglutamate methyltransferase, rxn19900; EC 2.1.1.14
8. Homocysteine + 5-METHYL-THF-GLU-N <=> L-Methionine + THF-GLU-N
  unnamed reaction, rxn45139; EC 2.1.1.13

These steps belong to the MetaCyc pathway L-methionine biosynthesis I.
Classes: L-methionine De Novo Biosynthesis; L-methionine Biosynthesis; Proteinogenic Amino Acid Biosynthesis; Amino Acid Biosynthesis
Contained in: superpathway of L-homoserine and L-methionine biosynthesis; superpathway of S-adenosyl-L-methionine biosynthesis; superpathway of L-methionine biosynthesis (transsulfuration); superpathway of L-lysine, L-threonine and L-methionine biosynthesis I; aspartate superpathway